One subsystem of Published model iRS1563, a genome-scale metabolic model of Zea mays: 1 reaction and 1 gene.
The model file names no subsystems; reactions are grouped by the subsystem or pathway that their identifiers have in BiGG, VMH, KEGG or MetaCyc, so a group may be only a fragment of its pathway.

1. L-Aspartate-4-semialdehyde hydro-lyase (adding pyruvate and cyclizing)
   Pyruvate + L-Aspartate 4-semialdehyde -> 2 H2O + H+ + L-2,3-Dihydrodipicolinate  (cytoplasm)
   Genes: LOC100283131

Subsystem: L-lysine biosynthesis I